MNXR168224: 23S rRNA (adenine(2085)-N(6))-dimethyltransferase

Reaction: N(6)-dimethyladenosine(2085) in 23S rRNA (MNXM1089996) + 2 S-adenosyl-L-homocysteine (MNXM1102167) = adenosine(2085) in 23S rRNA (MNXM1089997) + 2 S-adenosyl-L-methionine (MNXM1363767)
Not balanced or not checked.
Compounds:
- N(6)-dimethyladenosine(2085) in 23S rRNA (MNXM1089996; rheaG:10237)
- S-adenosyl-L-homocysteine (MNXM1102167; chebi:57856), C14H20N6O5S, charge 0, SMILES NC1=NC=NC2=C1N=CN2[C@@H]1O[C@H](CSCC[C@H]([NH3+])C(=O)[O-])[C@@H](O)[C@H]1O
- adenosine(2085) in 23S rRNA (MNXM1089997; rheaG:10238)
- S-adenosyl-L-methionine (MNXM1363767; chebi:59789), C15H23N6O5S, charge 1, SMILES C[S+](CC[C@H]([NH3+])C(=O)[O-])C[C@H]1O[C@@H](N2C=NC3=C2N=CN=C3N)[C@H](O)[C@@H]1O
EC numbers: 2.1.1.184 (23S rRNA (adenine(2085)-N(6))-dimethyltransferase)

The same reaction in each source database:
- Rhea 42784: adenosine(2085) in 23S rRNA + 2 S-adenosyl-L-methionine = N(6)-dimethyladenosine(2085) in 23S rRNA + 2 S-adenosyl-L-homocysteine + 2 H(+)
